Curated chemical-gene interactions, Comparative Toxicogenomics Database
Organism: Mus musculus

The compound results in decreased expression of mRNA:
- Aadat, Acat3, Actr6, Adam4, Adss1, Aff2, Amacr, Ankrd37, Apip, Apln, Arpc4, Arxes1, Asb12, Bcap29, Bod1, Bst2, Btnl5-ps, Casp8, Castor1, Cbr1, Ccdc141, Cdh10, Cer1, Cfc1, Churc1, Cldnd1, Clec9a, Csgalnact2, Cyth3, Daam2, Dbt, Dlgap5, Dlk1, Dnajc19, Dus4l, Eef1e1, Drc8, Eif1b, Emc8, Esd, Fabp5, Fam174b, Foxred1, Gab3, Galm, Gcnt2, Gemin2, Gfra2, Gpatch4, Gpx8, Gtf2e1, Gulp1, H2ac15, H2bc12, H2bc27, H2bc4, H3c1, H3c15, H4c11, H4c14, H4c3, H4c4, Hcn1, Hirip3, Hmgn5, Hsd11b2, Hspb1, Idnk, Ift70a1, Ift74, Igfbp3, Igkv8-30, Ipp, Klhl4, Klk1, Lefty2, Lrr1, Lyrm2, Lyrm4, Mettl5, Mir3095, Mir30e, Mir3965, Mixl1, Mlf2, Mme, Moxd1, Mpp1, Mrpl32, Mrpl34, Mrpl47, Mrpl52, Mrps21, Mtfr2, Mup6, Myl3, Myl7, Naa20, Nanog, Naxe, Ndufb8, Nebl, Nqo2, Nr1h5, Nt5c3, Nt5e, Ntan1, Nudt14, Nudt22, Nup62cl, Oas1g, Or51q1c, Or6c33, Or8a1b, Or8g18, Ostf1, Pabir1, Pdcd10, Pdlim3, Pfdn6, Pilra, Pltp, Polr2k, Popdc2, Ppp1r11, Ppp1r1a, Prelid2, Prkg1, Prr5, Prxl2a, Rassf9, Rnaseh2c, Rnf138, Rps6ka2, Rtn2, Sap30, Sat1, Scn7a, Sdhaf1, Sdhc, Sh3bgr, Slc13a4, Slc25a20, Slc25a30, Slc44a3, Slco4c1, Snrpd1, Snx24, Sox1, Sp5 (PMID 26217789)
- Spa17, Sphkap, Srrd, Stmn2, Swsap1, Tc2n, Tdg, Tefm, Tex16, Tinagl1, Tm2d3, Tmem138, Tmem176a, Tram1l1, Trappc2l, Trav7-4, Trim55, Tspan33, Ttc32, Ubxn1, Uchl3, Uchl4, Upp1, Uqcc5, Vmn2r20, Vtn, Wnt8a, Yju2b, Zfp119b, Zfp273, Zfp747, Zfp758, Zfp780b, Zfp820, Zfp953, Zfpl1, Zim1, Zkscan5, Zmat5, Znrd2, Zscan12 (PMID 26217789)
- Actn2, Cacna1c, Cdc42ep5, Cripto, Hsf1, Ift27, Ly96, Mybpc3, Myd88, Myom1, Rab2b, Rab8a, Rap1b, Rras, Ryr2, Selenos, Slc8a1, Smyd1, Synj2bp, Tgfb1, Tgfbi, Tnnc1, Ttn (PMID 26006729)
- Tnf (PMID 14617101)
- Vegfa (PMID 16313753)

The compound results in increased expression of mRNA:
- Adam34, Alpi, Aqp4, Aqp5, Arhgdia, Arx, Bnipl, Ccno, Cldn4, Defa3, Defb15, Dexi, Fgd3, Got1, Gp2, H2-Q1, Ighv9-2, Klra14-ps, Krtap1-4, Ly6g, Mcpt8, Mir101c, Mir301b, Mir3081, Mir3102, Mir3473b, Mir449c, Mir5103, Mylk, Neurod4, Nhlh1, Nms, Olig2, Or10q1, Or13a27, Or1d2, Or2ag1, Or2y1, Or2y15, Or51q1, Or52s1b, Or5i1, Or5p80, Or5t15, Or5v1, Or6c206, Or7g18, Or8b3, Or8b41, Or9k2, Psme2, Rnase2b, Rps15, Serpinb6c, Sfrp2, Slc2a3, Snord104, Snord111, Snord123, Ugt2b37, Usp17le, Vmn1r27, Vmn1r80, Xlr3b, Zcchc17 (PMID 26217789)

The compound affects the expression of mRNA:
- Cd24a, Myh6, Myl3, Rhoa (PMID 26006729)
- Fabp7 (PMID 26217789)

The compound results in increased expression of:
- Cxcl10, Ifng, Il18, Prf1 (PMID 17089043)

The compound results in decreased expression of protein:
- Plau, Plaur (PMID 16288038)
- Il10 (PMID 16514283)
- Il2 (PMID 15588918)

The compound results in increased expression of protein:
- Ifng (PMID 16514283)

The compound results in decreased stability of mRNA:
- Ptgs2 (PMID 11705847)

Interactions in context:
- the compound inhibits the reaction [bradykinin, des-Arg(9)- results in increased expression of BDKRB1 protein] (PMID 16039549)
- the compound binds to [CRBN protein binds to DDB1 protein] (PMID 25108355)
- the compound inhibits the reaction [SOD1 gene mutant form results in increased expression of FASL mRNA] (PMID 16510725)
- the compound inhibits the reaction [lipopolysaccharide A results in increased expression of GADD45B mRNA] (PMID 15797874)
- [the compound co-treated with Ionomycin co-treated with Tetradecanoylphorbol Acetate] results in decreased expression of IFNG protein (PMID 15588918)
- the compound inhibits the reaction [SOD1 gene mutant form results in increased expression of IL12B mRNA] (PMID 16510725)
- the compound inhibits the reaction [[Ethanol co-treated with Hydrochloric Acid] results in increased expression of IL1B protein] (PMID 25478868)
- the compound inhibits the reaction [Paraquat results in increased expression of IL1B mRNA] (PMID 23510834)
- the compound promotes the reaction [SOD1 gene mutant form results in increased expression of IL1RN mRNA] (PMID 16510725)
- [the compound co-treated with Ionomycin co-treated with Tetradecanoylphorbol Acetate] results in decreased expression of IL2 protein (PMID 15588918)
- the compound inhibits the reaction [[Ethanol co-treated with Hydrochloric Acid] results in increased expression of IL6 protein] (PMID 25478868)
- the compound inhibits the reaction [Paraquat results in increased expression of IL6 mRNA] (PMID 23510834)
- the compound inhibits the reaction [[Ethanol co-treated with Hydrochloric Acid] results in increased activity of MPO protein] (PMID 25478868)
- the compound inhibits the reaction [Indomethacin results in increased activity of MPO protein] (PMID 15138204)
- the compound promotes the reaction [Paraquat results in increased expression of NFE2L2 mRNA] (PMID 25579023)
- the compound promotes the reaction [Paraquat results in increased expression of NFE2L2 protein] (PMID 25579023)
- the compound inhibits the reaction [dinitrobenzenesulfonic acid results in decreased expression of OCLN protein] (PMID 16680017)
- the compound analog inhibits the reaction [Lipopolysaccharides results in increased expression of PTGS2] (PMID 11705847)
- the compound inhibits the reaction [Lipopolysaccharides results in increased expression of PTGS2 mRNA] (PMID 11705847)
- the compound inhibits the reaction [Lipopolysaccharides results in increased expression of PTGS2 protein] (PMID 11705847)
- the compound analog inhibits the reaction [Lipopolysaccharides results in increased expression of RELA protein] (PMID 26051520)
- the compound inhibits the reaction [Lipopolysaccharides results in increased expression of RELA protein] (PMID 26051520)
- the compound inhibits the reaction [Paraquat affects the localization of RELA protein] (PMID 23510834)
- the compound inhibits the reaction [SOD1 gene mutant form results in increased expression of TNF mRNA] (PMID 16510725)
- the compound promotes the reaction [SOD1 gene mutant form results in increased expression of TGFB1 mRNA] (PMID 16510725)
- the compound inhibits the reaction [dinitrobenzenesulfonic acid results in decreased expression of TJP1 protein] (PMID 16680017)
- the compound analog inhibits the reaction [Lipopolysaccharides results in increased expression of TNF protein] (PMID 26051520)
- the compound inhibits the reaction [dinitrobenzenesulfonic acid results in increased expression of TNF protein] (PMID 16680017)
- the compound inhibits the reaction [[Ethanol co-treated with Hydrochloric Acid] results in increased expression of TNF protein] (PMID 25478868)
- the compound inhibits the reaction [Lipopolysaccharides results in increased expression of TNF protein] (PMID 26051520)
- the compound inhibits the reaction [Paraquat results in increased expression of TNF mRNA] (PMID 23510834)
- the compound inhibits the reaction [Zymosan results in increased expression of TNF mRNA] (PMID 10720640)
- TNF protein affects the reaction [vadimezan affects the metabolism of the compound] (PMID 15060740)
- [the compound co-treated with Paclitaxel] results in decreased expression of VEGFA mRNA (PMID 16313753)

Effects on cell and tissue processes:
- the compound results in decreased apoptotic process, in Keratinocytes (PMID 14617101)
- the compound results in decreased apoptotic process, in Cerebral Cortex (PMID 19166916)
- the compound results in increased apoptotic process, in Hepatocytes, Cell Line, Tumor (PMID 14693056)
- the compound results in increased apoptotic process, in Aorta (PMID 15221409)
- TNF protein inhibits the reaction [the compound results in decreased apoptotic process], in Keratinocytes (PMID 14617101)
- the compound inhibits the reaction [[Ethanol co-treated with Hydrochloric Acid] results in increased lipid oxidation], in Gastric Mucosa (PMID 25478868)
- the compound results in decreased membrane lipid catabolic process, in Cerebral Cortex (PMID 19166916)
- the compound results in decreased membrane lipid catabolic process, in Cerebral Cortex, Subcellular Fractions (PMID 19166916)
- the compound analog results in increased positive regulation of cell death, in Cell Line, Tumor (PMID 26134001)
- the compound analog results in increased positive regulation of cell death, in Spleen, Leukocytes, Cells, Cultured (PMID 26051520)
- the compound results in increased positive regulation of cell death, in Spleen, Leukocytes, Cells, Cultured (PMID 26051520)
- the compound analog inhibits the reaction [Lipopolysaccharides results in increased positive regulation of nitric oxide biosynthetic process], in Macrophages, Cells, Cultured (PMID 26051520)
- the compound inhibits the reaction [[Ethanol co-treated with Hydrochloric Acid] results in increased positive regulation of nitric oxide biosynthetic process], in Gastric Mucosa (PMID 25478868)
- the compound inhibits the reaction [Lipopolysaccharides results in increased positive regulation of nitric oxide biosynthetic process], in Macrophages, Cells, Cultured (PMID 26051520)
- the compound promotes the reaction [Paraquat results in increased positive regulation of superoxide dismutase activity], in Lung (PMID 25579023)
- the compound affects regulation of stem cell differentiation, in Embryonic Stem Cells (PMID 25247782)
- the compound results in decreased response to oxidative stress, in Cerebral Cortex, Subcellular Fractions (PMID 19166916)

Compound: Thalidomide (MeSH D013792)
